Reaction: UDP + Fluvstatin-glucuronide = UDP-alpha-D-glucuronate + Fluvastatin
Mass and charge balanced.
Compounds:
- UDP (MNXM1102128; chebi:58223), C9H11N2O12P2, charge -3, SMILES O=C1C=CN([C@@H]2O[C@H](COP(=O)([O-])OP(=O)([O-])[O-])[C@@H](O)[C@H]2O)C(=O)N1
- Fluvstatin-glucuronide (MNXM744701; biggM:fvsgluc), C30H33FNNaO10, charge 0, SMILES CC(C)N1C2=CC=CC=C2C(C2=CC=C(F)C=C2)=C1/C=C/C(O)CC(CC(=O)O[Na])OC1OC(C(=O)O)C(O)C(O)C1O
- UDP-alpha-D-glucuronate (MNXM1104890; chebi:58052), C15H19N2O18P2, charge -3, SMILES O=C1C=CN([C@@H]2O[C@H](COP(=O)([O-])OP(=O)([O-])O[C@H]3O[C@H](C(=O)[O-])[C@@H](O)[C@H](O)[C@H]3O)[C@@H](O)[C@H]2O)C(=O)N1
- Fluvastatin (MNXM744699; biggM:fvs), C24H25FNNaO4, charge 0, SMILES CC(C)N1C2=CC=CC=C2C(C2=CC=C(F)C=C2)=C1C=CC(O)CC(O)CC(=O)O[Na]

The same reaction in each source database:
- BiGG: H+ + UDP C9H11N2O12P2 + Fluvstatin-glucuronide = UDP-D-glucuronate + Fluvastatin

Names: Glucuronidation of fluvastatin

Source identifiers: BiGG FVSGLUChc
MetaNetX MNXR157480
